A compound

Properties
Formula: C30H48O4
Exact mass: 472.3553
Mol weight: 472.70

This compound is Sumaresinol.
KEGG compound C17070
Also called: Sumaresinolic acid

Cross-references
PubChem: 96023548
ChEBI: 80906
NIKKAJI: J16.222A
